Target: GFRA1
Organism: Homo sapiens
Identifier: P56159
Protein name: GDNF family receptor alpha-1

Regulation collected from pathway and interaction resources:
- GDNF (Glial cell line-derived neurotrophic factor) activates GFRA1 [CellTalkDB, DIP, Fantom5, HINT, HPMR, HPRD, Kirouac2010, Ramilowski2015, SIGNOR, STRING, UniProt, Wang, connectomeDB2020, iTALK; PMID 14514671, 8674117, 9482105, 11544105, 20473317, 10829012, 31535977, 9407096, 11106404, 9182803]
- RET (Proto-oncogene tyrosine-protein kinase receptor Ret) activates GFRA1 [BioGRID, Cellinker, HINT, HPRD, PhosphoPoint, SIGNOR, SPIKE, SignaLink3, Wang; PMID 9192898, 9883723, 10829012, 20473317, 31535977, 10774729, 16189514, 23331499]
- NRTN (Neurturin) activates GFRA1 [CellTalkDB, EMBRACE, Fantom5, HINT, HPMR, HPRD, Ramilowski2015, Reactome, SIGNOR, STRING, Wang, connectomeDB2020, iTALK; PMID 91828039407096, 9182803, 9407096, 10829012, 941]
- ARTN (Artemin) acts on GFRA1 [CellTalkDB, Cellinker, EMBRACE, Fantom5, Ramilowski2015, Reactome, STRING, connectomeDB2020, iTALK; PMID 9883723, 11544105, 28937965]
- NCAM1 (Neural cell adhesion molecule 1) acts on GFRA1 [CellTalkDB, Cellinker, Fantom5, HPRD, Ramilowski2015, STRING, connectomeDB2020, iTALK; PMID 12837245]
- PSPN (Persephin) acts on GFRA1 [CellTalkDB, Cellinker, Fantom5, Ramilowski2015, Reactome, STRING, connectomeDB2020, iTALK; PMID 20350599]
- Signalling regulators without a cited paper, each activates GFRA1: PRKACA, SRC [Wang]
- AR (Androgen receptor) regulates transcription of GFRA1 [HTRIdb; PMID 20610535]

Intercellular roles and location: adhesion, cell adhesion, cell surface, extracellular, intracellular, plasma membrane, plasma membrane peripheral, plasma membrane transmembrane, receptor, transmembrane
SignaLink pathways: Receptor tyrosine kinase